A KEGG ortholog group

Pathways
* Rap1 signaling pathway (map04015)

Name of this ortholog: RAP1 GTPase activating protein 1
KEGG ortholog K17700
Symbol: RAP1GAP, RAPGAP

Genes in model organisms
* Homo sapiens (human): RAP1GAP
* Mus musculus (house mouse): Rap1gap
* Drosophila melanogaster (fruit fly): RapGAP1
* Caenorhabditis elegans (nematode): F53A10.2
* Rattus norvegicus (rat): Rap1gap
* Danio rerio (zebrafish): rap1gapa, rap1gapb, rap1gapl

Cross-references
* GO: 0005096

References
* Spilker C and Kreutz MR. RapGAPs in brain: multipurpose players in neuronal Rap signalling. Eur J Neurosci 32:1-9 (2010) doi:10.1111/j.1460-9568.2010.07273.x
* Mochizuki N et al. Activation of the ERK/MAPK pathway by an isoform of rap1GAP associated with G alpha(i). Nature 400:891-4 (1999) doi:10.1038/23738
